Urea degradation in Agrobacterium fabrum (strain C58 / ATCC 33970) (Agrobacterium tumefaciens (strain C58))

Class: Nitrogen metabolism

Sub-pathway: CO(2) and NH(3) from urea (urease route)
Step 1 of 1: Urease subunit gamma, gene ureA (Atu2407), UniProt Q8UCS6, EC 3.5.1.5
  urea + 2 H2O + H(+) = hydrogencarbonate + 2 NH4(+) [RHEA:20557]
  Location: Cytoplasm
  Evidence for the pathway: by sequence model
Step 1 of 1: Urease subunit beta, gene ureB (Atu2405), UniProt Q8UCS8, EC 3.5.1.5
  urea + 2 H2O + H(+) = hydrogencarbonate + 2 NH4(+) [RHEA:20557]
  Location: Cytoplasm
  Evidence for the pathway: by sequence model
Step 1 of 1: Urease subunit alpha, gene ureC (Atu2401), UniProt Q8UCT2, EC 3.5.1.5
  urea + 2 H2O + H(+) = hydrogencarbonate + 2 NH4(+) [RHEA:20557]
  Cofactors: Ni cation
  Location: Cytoplasm
  Evidence for the pathway: by sequence model
